Caption: Glycolytic metabolism. Enzymes and metabolites are depicted as well as some of the pathways that branch off from glycolysis and are discussed in the text. ENO, enolase; FBPA, fructose-biphosphate aldolase; GAPDH, glyceraldehyde 3-phosphate dehydrogenase; GPI, glucose 6-phosphate isomerase; HK, hexokinase; LDH, lactate dehydrogenase; NADPH, nicotinamide adenine dinucleotide phosphate reduced; PDH, pyruvate dehydrogenase; PDK, pyruvate dehydrogenase kinase; PFK, phosphofructo-2-kinase; PGK, phosphoglycerate kinase; PGM, phosphoglycerate mutase; PK, pyruvate kinase; PPP, pentose phosphate pathway; TPI, triosephosphate isomerase.
Paper: Glycolysis-induced drug resistance in tumors—A response to danger signals?. Fabrizio Marcucci, et al. Neoplasia. 2021 Feb;23(2):234-245. PMC7804361, F1
Pathway figure: Glycolytic metabolism
